A KEGG ortholog group

[Diseases]
* Sotos syndrome (H00718)
* Marshall-Smith syndrome (H01834)

[Functional classification]
* KEGG Orthology (KO) > Brite Hierarchies > Protein families: genetic information processing > Transcription factors
* Transcription factors > Eukaryotic type > Other basic domains > NF-1

This ortholog is nuclear factor I/X.
KEGG ortholog K09171
Symbol: NFIX

[Genes in model organisms]
* Homo sapiens (human): NFIX
* Mus musculus (house mouse): Nfix
* Rattus norvegicus (rat): Nfix
* Danio rerio (zebrafish): nfixa, nfixb

[References]
* Apt D et al. Cloning and functional analysis of spliced isoforms of human nuclear factor I-X: interference with transcriptional activation by NFI/CTF in a cell-type specific manner. Nucleic Acids Res 22:3825-33 (1994) PMID:7937100
* Nebl G and Cato AC. NFI/X proteins: a class of NFI family of transcription factors with positive and negative regulatory domains. Cell Mol Biol Res 41:85-95 (1995) PMID:8581067
